Enzyme: (aminoalkyl)phosphonate N-acetyltransferase
EC 2.3.1.280
Class: Transferases > Acyltransferases > Transferring groups other than aminoacyl groups
Systematic name: acetyl-CoA:(aminomethyl)phosphonate N-acetyltransferase
Also called: phnO (gene name)

## Reaction
* acetyl-CoA + (aminomethyl)phosphonate = CoA + (acetamidomethyl)phosphonate

## Reactions in KEGG
* Acetyl-CoA + 2-Aminoethylphosphonate <=> 2-Acetamidoethylphosphonate + CoA (R11479)

## Substrates
* acetyl-CoA; aminomethylphosphonate

## Products
* CoA; (acetamidomethyl)phosphonate

## Pathways
* Phosphonate and phosphinate metabolism (map00440)

## Comment
* The enzyme, characterized from the bacterium Escherichia coli, is able to acetylate a range of (aminoalkyl)phosphonic acids. Requires a divalent metal ion for activity.

## Orthologs
* (aminoalkyl)phosphonate N-acetyltransferase / [protein]-L-lysine N-acetyltransferase (phnO, K09994): E. coli phnO

## History
* EC 2.3.1.280 created 2018

## References
* Errey JC and Blanchard JS. Functional annotation and kinetic characterization of PhnO from Salmonella enterica. Biochemistry 45:3033-9 (2006) PMID:16503658
* Hove-Jensen B et al. Catabolism and detoxification of 1-aminoalkylphosphonic acids: N-acetylation by the phnO gene product. PLoS One 7:e46416 (2012) PMID:23056305
